Compound: Abieta-7,13-dien-18,18-diol
KEGG compound C20329

[Properties]
  Formula: C20H32O2
  Exact mass: 304.2402
  Mol weight: 304.47

[Reactions]
  Abietinol + [Reduced NADPH---hemoprotein reductase] + Oxygen <=> Abieta-7,13-dien-18,18-diol + [Oxidized NADPH---hemoprotein reductase] + H2O (R10077, EC 1.14.14.145, 1.14.13.109)
  Abieta-7,13-dien-18,18-diol <=> Abietal + H2O (R10078, EC 1.14.14.145)

[Classification]
  Lipids > PR  Prenol lipids > PR01 Isoprenoids > PR0104 C20 isoprenoids (diterpenes) > PR010405 Abietane diterpenoids

[Cross-references]
  PubChem: 163312067
